Curated chemical-gene interactions, Comparative Toxicogenomics Database
Organism: Salmo salar

Effects on cell and tissue processes:
- [Dichlorodiphenyl Dichloroethylene affects regulation of cellular amino acid metabolic process] which results in increased abundance of the compound, in Hepatocytes, Cells, Cultured (PMID 29148584)

Compound: methionine sulfoxide (MeSH C013111)
